Malonyl-CoA biosynthesis in Staphylococcus aureus (strain NCTC 8325 / PS 47)

Class: Lipid metabolism

Sub-pathway: malonyl-CoA from acetyl-CoA
Step 1 of 1: Acetyl-coenzyme A carboxylase carboxyl transferase subunit alpha, gene accA (SAOUHSC_01808), UniProt Q2FXM7, EC 2.1.3.15
  N(6)-carboxybiotinyl-L-lysyl-[protein] + acetyl-CoA = N(6)-biotinyl-L-lysyl-[protein] + malonyl-CoA [RHEA:54728]
  Location: Cytoplasm
  Function: Component of the acetyl coenzyme A carboxylase (ACC) complex. First, biotin carboxylase catalyzes the carboxylation of biotin on its carrier protein (BCCP) and then the CO(2) group is transferred by the carboxyltransferase to acetyl-CoA to form malonyl-CoA.
  Evidence for the pathway: by sequence model
Step 1 of 1: Acetyl-coenzyme A carboxylase carboxyl transferase subunit beta, gene accD (SAOUHSC_01809), UniProt Q2FXM6, EC 2.1.3.15
  N(6)-carboxybiotinyl-L-lysyl-[protein] + acetyl-CoA = N(6)-biotinyl-L-lysyl-[protein] + malonyl-CoA [RHEA:54728]
  Cofactors: Zn(2+)
  Location: Cytoplasm
  Evidence for the pathway: by sequence model
